AVP
Organism: Homo sapiens
Source: CellChatDB complex, pathway

Members (4):
AVP, AVPR1A, AVPR1B, AVPR2